Organism: Arabidopsis thaliana

Ligands in cell-cell communication lists:
- MPL1: listed by PlantPhoneDB; from interactome2.0

Receptor: SFH12
Protein name: Phosphatidylinositol/phosphatidylcholine transfer protein SFH12